Reaction: UDP + 1,3-alpha-D-Glucan = UDP-alpha-D-glucose
Not balanced or not checked.
Compounds:
- UDP (MNXM1102128; chebi:58223), C9H11N2O12P2, charge -3, SMILES O=C1C=CN([C@@H]2O[C@H](COP(=O)([O-])OP(=O)([O-])[O-])[C@@H](O)[C@H]2O)C(=O)N1
- 1,3-alpha-D-Glucan (MNXM733736; seedM:cpd12148)
- UDP-alpha-D-glucose (MNXM1364019; chebi:58885), C15H22N2O17P2, charge -2, SMILES O=C1C=CN([C@@H]2O[C@H](COP(=O)([O-])OP(=O)([O-])O[C@H]3O[C@H](CO)[C@@H](O)[C@H](O)[C@H]3O)[C@@H](O)[C@H]2O)C(=O)N1

The same reaction in each source database:
- ModelSEED: UDP-glucose = UDP + 1,3-alpha-D-Glucan

Names: UDP-glucose:alpha-D-(1-3)-glucan 3-alpha-D-glucosyltransferase; R06045; alpha-1,3-glucan synthase
EC numbers: 2.4.1.183 (alpha-1,3-glucan synthase)
Source identifiers: ModelSEED rxn15561
MetaNetX MNXR173448
